TGFB superfamily signalling pathway (see text for explanation)
Vascularization of the developing chick limb bud: role of the TGFβ signalling pathway. Neil Vargesson. J Anat. 2003 Jan;202(1):93-103. PMC1571066, Fig. 2

TGFβ superfamily signalling pathway (see text for explanation). (Modified from .)

Text mining of the figure suggests these Homo sapiens genes: SMAD6, SMAD7, SMAD1, SMAD5, SMAD2, SMAD3, SMAD4
